Caption: MIR1 mechanism. A) Top and bottom strands processing results in a chromosomal translocation. Formation of each translocated DNA strand can be independent from each other. The only kinetic constraint of MIR1 is the cleavage of I5 prior to being reached by the synthesis initiated at T5. MIR1 leaves as immediate products: 1) the original DSB, which has lost its 3′ extremity involved in MIR and that can be repaired by HR using the homolog as a template; 2) the translocation chromatid; and 3) and 4) two oriented single-ended DSBs (the left side of the T donor with a 3′ protruding extremity and the right side of the I invasion with a 5′ protruding extremity). Both can be repaired with or without additional rearrangements, depending on their sequence context. The question mark indicates uncertainties regarding the nature and position of the cleavage events at I5. B) Outline of MIR1 initiated by a ssDNA gap. Dashed lines indicate recombination-associated DNA synthesis.
Paper: Multi-Invasion-Induced Rearrangements as a Pathway for Physiological and Pathological Recombination. Aurèle Piazza, et al. Bioessays. 2018 May;40(5):e1700249-e1700249. PMC6072258, F2
Pathway figure: MIR1 mechanism
